Integrin-mediated cell adhesion
Organism: Pan troglodytes. WikiPathways WP951.
This pathway was inferred from Homo sapiens pathway WP185(r21067)] with a 70% conversion rate.
Classified as: integrin mediated signaling pathway

Integrins are receptors that mediate attachment between a cell and the tissues surrounding it, which may be other cells or the extracellular matrix (ECM). They also play a role in cell signaling and thereby define cellular shape, mobility, and regulate the cell cycle.

Source: Wikipedia

Interactions:
- SORBS1 is linked to VCL
- ZYX is linked to VASP
- TNS1 is linked to VCL
- ITGB is linked to ACTN
- ITGB is linked to TLN1
- ITGB is linked to (CAV2, CAV3, CAV1)
- ITGB is linked to SHC1
- TLN1 is linked to PTK2
- TLN1 is linked to CAPNS1
- PTK2 -> BCAR1
- PTK2 -> PIK3R2
- BCAR1 -> CRK
- CRK -> RAPGEF1
- RAPGEF1 -> (RAP1A, RAP1B)
- (RAP1A, RAP1B) -> MAPK10
- MAPK10 -> cell maintenance (dashed line)
- CDC42 -> PAK
- PAK -> MAPK10
- PAK is linked to ARHGEF7
- PXN -> BCAR1
- PXN -> GIT2
- PXN is linked to PTK2
- GIT2 -> ARHGEF7
- RAC2 -> PAK
- RAC2 -> cell motility (dashed line)
- PDPK1 -> (AKT3, AKT2, AKT1)
- (AKT3, AKT2, AKT1) -> cell maintenance (dashed line)
- CAPN -> SRC
- SRC -> PTK2
- PTK2 -> MEK
- MEK -> ERK
- ERK -> MYLK2
- ERK -> cell proliferation (dashed line)
- MYLK2 -> MYO
- MYO is linked to F-actin
- (PIK3R2, p110) -> signaling system; Phosphatidylinositiol
- (PIK3R2, p110) -> (AKT3, AKT2, AKT1)
- RHO -> PI5K
- RHO -> (ROCK1, ROCK2)
- PI5K -> signaling system; Phosphatidylinositiol
- (ROCK1, ROCK2) -> MYO-P
- MYO-P -> MYO
- GRB2 -> SOS1
- SOS1 -> HRAS
- HRAS -> RAF
- RAF -> MEK

Also drawn, without a connecting line: DOCK1; SRC; CSK; RAC1; ILK; RAC3; SHC3; FYN; RAF1; MAP2K1; MAPK1; BRAF; MAP2K2; MAPK4; ARAF; MAP2K3; MAPK6; MAP2K5; MAPK7; MAP2K6; MAPK12; ITGA1; ITGA7; ITGAE; ITGB1; ITGB7; SEPP1 (SELENOP); PAK1; CAPN1; CAPN7; ITGA2; ITGA8; ITGAD; ITGB2; ITGB8; PAK2; CAPN2; CAPN9; ITGA3; ITGA9; ITGAL; ITGB3; PAK3; CAPN3; CAPN10; ITGA4; ITGA10; ITGAM; ITGB4; PAK4; CAPN5; CAPN11; ITGA5; ITGA11; ITGAV; ITGB5; PAK6; CAPN6; ITGA6; ITGA2B; ITGAX; ITGB6

Genes and proteins (99): ITGA4, CAPN9, ILK, PTK2, ITGB3, ITGAE, SOS1, ZYX, RAP1A, ITGAM, CRK, ITGA7, ITGB7, CAPN5, ITGAD, SELENOP, ROCK1, ITGAV, ITGA3, VCL, RAPGEF1, ITGA2B, CAPN6, RAC2, PXN, PAK6, MAP2K1, BCAR1, ITGB4, ITGB8, PDPK1, CAPN3, SRC, DOCK1, VAV3, BRAF, CAV2, ITGAL, ARAF, CAPN11, CAPN10, ITGAX, ITGA1, FYN, MAPK10, CSK, CAV3, RHO, HRAS, MAPK7, CAV1, ITGB6, MAPK6, SHC1, ITGB1, CAPN2, AKT3, MAP2K2, PIK3R2, ITGA9, TNS1, CAPN7, ITGA5, ITGA10, RAF1, VAV2, CDC42, MAP2K5, CAPNS1, ITGB2, PAK2, MAP2K3, MAPK1, SORBS1, RAP1B, MAP2K6, PAK3, ITGA2, AKT2, CAPN1, RAC1, ROCK2, GIT2, VASP, ITGA6, PAK1, AKT1, GRB2, ITGB5, ITGA8, ITGA11, ARHGEF7, MYLK2, PAK4, MAPK4, MAPK12, RAC3, TLN1, SHC3

Diagram labels: C3G; p130 Cas; ITGA; ECM; F-actin; PI3K; Integrin alpha; Integrin beta; CAPN; PAK
Notes on components:
- CAPN9: CAPN9; calpain 9 (nCL-4) [EC:3.4.22.17
- ILK: ILK; integrin-linked kinase [EC:2.7.1.-]
- PTK2: PTK2; PTK2 protein tyrosine kinase 2 [EC:2.7.1.112
- SOS1: SOS1; son of sevenless homolog 1 (Drosophila)
- RAP1A: RAP1A; RAP1A member of RAS oncogene family
- CRK: CRK; v-crk sarcoma virus CT10 oncogene homolog (avian
- CAPN5: CAPN5; calpain
- SEPP1 (SELENOP): SEPP1; selenoprotein P plasma
- ROCK1: ROCK1; Rho-associated coiled-coil containing protein kinase
- VCL: VCL; vinculin
- RAPGEF1: GRF2; guanine nucleotide-releasing factor 2 (specific for crk proto-oncogene
- CAPN6: CAPN6; calpain 6 [EC:3.4.22.17]
- RAC2: RAC2; ras-related C3 botulinum toxin substrate 2 (rho family small GTP binding protein Rac2)
- PXN: PXN; paxillin
- PAK6: PAK6; p21(CDKN1A)-activated kinase
- MAP2K1: MAP2K1; mitogen-activated protein kinase kinase 1 [EC:2.7.1.-]
- BCAR1: BCAR1; breast cancer anti-estrogen resistance 1
- PDPK1: PDPK1; 3-phosphoinositide dependent protein kinase-1 [EC:2.7.1.37]
- CAPN3: CAPN3; calpain 3 (p94) [EC:3.4.22.17]
- SRC: SRC; v-src sarcoma (Schmidt-Ruppin A-2) viral oncogene homolog (avian) [EC:2.7.1.112]
- DOCK1: DOCK1; dedicator of cyto-kinesis
- VAV3: VAV3; vav 3 oncogene
- BRAF: BRAF; v-raf murine sarcoma viral oncogene homolog B1 [EC:2.7.1.-]
- CAV2: CAV2; caveolin 2
- ARAF: ARAF1; v-raf murine sarcoma 3611 viral oncogene homolog 1 [EC:2.7.1.-]
- CAPN11: CAPN11; calpain 11 [EC:3.4.22.17]
- CAPN10: CAPN10; calpain 10 [EC:3.4.22.17
- FYN: FYN; FYN oncogene related to SRC FGR YES [EC:2.7.1.112]
- CSK: CSK; c-src tyrosine kinase [EC:2.7.1.112]
- CAV3: CAV3; caveolin 3
- RHO: RHO; rhodopsin (opsin 2 rod pigment) (retinitis pigmentosa 4 autosomal dominant)
- MAPK7: MAPK7; mitogen-activated protein kinase 7 [EC:2.7.1.-
- CAV1: CAV1; caveolin 1 caveolae protein 22kD
- MAPK6: MAPK6; mitogen-activated protein kinase 6 [EC:2.7.1.-]
- SHC1: SHC1; SHC (Src homology 2 domain containing) transforming protein 1
- CAPN2: CAPN2; calpain 2 (m/II) large subunit [EC:3.4.22.17]
- AKT3: AKT3; v-akt murine thymoma viral oncogene homolog 3 (protein kinase B gamma) [EC:2.7.1.-]
- MAP2K2: MAP2K2; mitogen-activated protein kinase kinase 2 [EC:2.7.1.-]
- PIK3R2: PIK3R2; phosphoinositide-3-kinase regulatory subunit polypeptide 2 (p85 beta)
- CAPN7: CAPN7; calpain 7 [EC:3.4.22.17
- RAF1: RAF1; v-raf-1 murine leukemia viral oncogene homolog 1 [EC:2.7.1.-]
- VAV2: VAV2; vav 2 oncogene
- CDC42: CDC42; cell division cycle 42 (GTP binding protein 25kD)
- MAP2K5: MAP2K5; mitogen-activated protein kinase kinase 5 [EC:2.7.1.-]
- CAPNS1: CAPNS1; calpain small subunit 1 [EC:3.4.22.17]
- PAK2: PAK2; p21 (CDKN1A)-activated kinase 2 [EC:2.7.1.-]
- MAP2K3: MAP2K3; mitogen-activated protein kinase kinase 3 [EC:2.7.1.-]
- MAPK1: MAPK1; mitogen-activated protein kinase 1 [EC:2.7.1.-]
- SORBS1: SH3D5; SH3-domain protein 5 (ponsin
- RAP1B: RAP1B; RAP1B member of RAS oncogene family
- MAP2K6: MAP2K6; mitogen-activated protein kinase kinase 6 [EC:2.7.1.-
- PAK3: PAK3; p21 (CDKN1A)-activated kinase 3 [EC:2.7.1.-]
- AKT2: AKT2; v-akt murine thymoma viral oncogene homolog 2 [EC:2.7.1.-]
- CAPN1: CAPN1; calpain 1 (mu/I) large subunit [EC:3.4.22.17]
- RAC1: RAC1; ras-related C3 botulinum toxin substrate 1 (rho family small GTP binding protein Rac1)
- ROCK2: ROCK2; Rho-associated coiled-coil containing protein kinase
- GIT2: GIT2; G protein-coupled receptor kinase-interactor 2
- VASP: VASP; vasodilator-stimulated phosphoprotein
- PAK1: PAK1; p21/Cdc42/Rac1-activated kinase 1 (STE20 homolog yeast) [EC:2.7.1.-]
- AKT1: AKT1; v-akt murine thymoma viral oncogene homolog 1 [EC:2.7.1.-]
- GRB2: GRB2; growth factor receptor-bound protein 2
- ARHGEF7: ARHGEF7; Rho guanine nucleotide exchange factor (GEF) 7
- MYLK2: MYLK2; myosin light chain kinase 2 skeletal muscle [EC:2.7.1.117
- PAK4: PAK4; p21(CDKN1A)-activated kinase 4 [EC:2.7.1.-]
- MAPK4: MAPK4; mitogen-activated protein kinase 4 [EC:2.7.1.-]
- MAPK12: MAPK12; mitogen-activated protein kinase 12 [EC:2.7.1.-]
- RAC3: RAC3; ras-related C3 botulinum toxin substrate 3 (rho family small GTP binding protein Rac3)
- TLN1: TLN1; talin 1
- SHC3: SHC3; neuronal Sh
References:
- Sepulveda JL et al. (2005) Assembly and signaling of adhesion complexes. Curr Top Dev Biol. PMID 16125000